RAB4B-EGLN2 (Homo sapiens): relations recorded in Comparative Toxicogenomics Database

RAB4B-EGLN2 is affected by cisplatin [PMID 27392435]; ozone [PMID 35430440].